Type: peptide

Targets:
- Interleukin-5 receptor [IL5RA|CSF2RB] (agonist; human)
- Interleukin 5 receptor, α subunit [IL5RA] (agonist, non-selective; human)

Ligand: IL-5